Lysyl-tRNA synthetase, mitochondrial (MSK1, YNL073W, UniProt P32048); also called Lysine--tRNA ligase, LysRS

Organism: Saccharomyces cerevisiae S288C
EC: 6.1.1.6
Location: Mitochondrion matrix
General function: Involved in nucleotide binding
Specific function: ATP + L-lysine + tRNA(Lys) = AMP + diphosphate + L-lysyl-tRNA(Lys)

Reactions:
Adenosine triphosphate + tRNA(Lys) + L-Lysine => Adenosine monophosphate + Pyrophosphate + Lys-tRNA(Lys)

Metabolites:
Adenosine monophosphate; Adenosine triphosphate; Pyrophosphate; L-Lysine

Gene Ontology:
Component: cell part; intracellular part; cytoplasm
Function: ligase activity; binding; nucleoside binding; purine nucleoside binding; adenyl nucleotide binding; nucleic acid binding; adenyl ribonucleotide binding; lysine-tRNA ligase activity; ATP binding; ligase activity, forming carbon-oxygen bonds; ligase activity, forming aminoacyl-tRNA and related compounds; catalytic activity; aminoacyl-tRNA ligase activity; nucleotide binding
Process: macromolecule metabolic process; cellular macromolecule metabolic process; RNA metabolic process; ncRNA metabolic process; biosynthetic process; tRNA metabolic process; tRNA aminoacylation; tRNA aminoacylation for protein translation; macromolecule biosynthetic process; cellular macromolecule biosynthetic process; translation; lysyl-tRNA aminoacylation; metabolic process

References:
PMID 2016746, PMID 8701611, PMID 9169873, PMID 14562106, PMID 18407956